# C1y-C5x:*-*:C1y+C8y+O1a-C1y+C8y+O5x
KEGG reaction class RC00235 (atom-type changes at the reaction centre, the different atoms and the matched atoms)

[Substrate-product pairs]
- (-)-Vestitone / 7,2'-Dihydroxy-4'-methoxy-isoflavanol
- Dihydrokaempferol / cis-3,4-Leucopelargonidin
- Fustin / Fisetinidol-4beta-ol
- Taxifolin / Leucocyanidin
- Dihydromyricetin / Leucodelphinidin
- Leucocyanidin / cis-Dihydroquercetin
- Garbanzol / 5-Deoxyleucopelargonidin
- (2R,3R)-Dihydroflavonol / (2R,3S,4S)-Leucoanthocyanidin
- (4R)-4,2'-Dihydroxyisoflavan / (3R)-2'-Hydroxyisoflavanone
- (S)-Dihydrodaidzein / (3S,4R)-Tetrahydrodaidzein

[Reactions]
- cis-3,4-Leucopelargonidin + NADP+ <=> Dihydrokaempferol + NADPH + H+ (R03123)
- Leucocyanidin + NADP+ <=> Taxifolin + NADPH + H+ (R03636)
- Leucodelphinidin + NADP+ <=> Dihydromyricetin + NADPH + H+ (R05038)
- Leucocyanidin + 2-Oxoglutarate + Oxygen <=> Taxifolin + Succinate + CO2 + H2O (R05723)
- cis-3,4-Leucopelargonidin + 2-Oxoglutarate + Oxygen <=> Dihydrokaempferol + Succinate + CO2 + H2O (R06540)
- Leucocyanidin + 2-Oxoglutarate + Oxygen <=> cis-Dihydroquercetin + Succinate + CO2 + H2O (R07366)
- (-)-Vestitone + NADPH + H+ <=> 7,2'-Dihydroxy-4'-methoxy-isoflavanol + NADP+ (R07737)
- 5-Deoxyleucopelargonidin + NADP+ <=> Garbanzol + NADPH + H+ (R07998)
- Fisetinidol-4beta-ol + NADP+ <=> Fustin + NADPH + H+ (R07999)
- 5-Deoxyleucopelargonidin <=> Garbanzol (R08000)
- Fisetinidol-4beta-ol <=> Fustin (R08001)
- (2R,3S,4S)-Leucoanthocyanidin + NADP+ <=> (2R,3R)-Dihydroflavonol + NADPH + H+ (R11500)
- (4R)-4,2'-Dihydroxyisoflavan + NADP+ <=> (3R)-2'-Hydroxyisoflavanone + NADPH + H+ (R11877)
- (S)-Dihydrodaidzein + NADPH + H+ <=> (3S,4R)-Tetrahydrodaidzein + NADP+ (R13056)

[Pathways]
- Flavonoid biosynthesis (rn00941)
- Isoflavonoid biosynthesis (rn00943)
- Degradation of flavonoids (rn00946)
- Metabolic pathways (rn01100)
- Biosynthesis of secondary metabolites (rn01110)

[Orthologs]
- anthocyanidin synthase [EC:1.14.20.4] (K05277)
- bifunctional dihydroflavonol 4-reductase/flavanone 4-reductase [EC:1.1.1.219 1.1.1.234] (K13082)
- vestitone reductase [EC:1.1.1.348] (K13265)
- dihydrodaidzein reductase [EC:1.1.1.-] (K26070)
